# COQ6, coenzyme Q6 monooxygenase (Homo sapiens)

Lipid-related gene in the LIPID MAPS Proteome Database (LMP002550). Gene ID 51004. UniProt Q9Y2Z9.

Synonyms: CGI10; COQ10D6
Alternate names: ubiquinone biosynthesis monooxygenase COQ6; coenzyme Q10 monooxygenase 6; coenzyme Q6 homolog, monooxygenase
Map Location: 14q24.3
EC Number: 1.14.13.-
Summary: The protein encoded by this gene belongs to the ubiH/COQ6 family. It is an evolutionarily conserved monooxygenase required for the biosynthesis of coenzyme Q10 (or ubiquinone), which is an essential component of the mitochondrial electron transport chain, and one of the most potent lipophilic antioxidants implicated in the protection of cell damage by reactive oxygen species. Knockdown of this gene in mouse and zebrafish results in decreased growth due to increased apoptosis. Mutations in this gene are associated with autosomal recessive coenzyme Q10 deficiency-6 (COQ10D6), which manifests as nephrotic syndrome with sensorineural deafness. Alternatively spliced transcript variants encoding different isoforms have been described for this gene. [provided by RefSeq, Jun 2012]
Cofactor: Name=FAD; Xref=ChEBI
Disease: Coenzyme Q10 deficiency, primary, 6 (COQ10D6) [MIM
Pathway: Cofactor biosynthesis; ubiquinone biosynthesis.
Similarity: Belongs to the UbiH/COQ6 family.
Subcellular Location: Golgi apparatus. Cell projection . Note=Localizes to podocyte cell processes.
Subunit: Interacts with ADCK4 and COQ7.
Tissue Specificity: Widely epressed.
KEGG pathways: Metabolic pathways; Ubiquinone and other terpenoid-quinone biosynthesis
Reactome pathways: Ubiquinol biosynthesis
GO function: flavin adenine dinucleotide binding (IEA); oxidoreductase activity, acting on paired donors, with incorporation or reduction of molecular oxygen, NAD(P)H as one donor, and incorporation of one atom of oxygen (IEA)
GO process: small molecule metabolic process (TAS); ubiquinone biosynthetic process (TAS)
GO component: cell projection (IEA); Golgi apparatus (IEA); mitochondrion (IDA)
Domains: Aromatic-ring hydroxylase-like; Monooxygenase, FAD-binding; Ubiquinone biosynthesis hydroxylase, UbiH/UbiF/UbiI/COQ6; Ubiquinone biosynthesis hydroxylase, UbiH/UbiF/VisC/COQ6, conserved site; Ubiquinone biosynthesis monooxygenase, COQ6-type